Ortholog: UBX domain-containing protein 8
KEGG ortholog K24351
Symbol: UBXN8

## Pathways
- Protein processing in endoplasmic reticulum (map04141)

## Genes in model organisms
- Homo sapiens (human): UBXN8
- Mus musculus (house mouse): Ubxn8
- Rattus norvegicus (rat): Ubxn8
- Danio rerio (zebrafish): ubxn8

## References
- Yamabe Y et al. Cloning and characterization of Rep-8 (D8S2298E) in the human chromosome 8p11.2-p12. Genomics 39:198-204 (1997) PMID:9027507
